Candidate Homo sapiens genes, from OCR of the figure and alias matching: C1QL3, C1QL4, C1QL1, C1QL2, HBD, MDM2, TIAM1, RHO, RAC1

Caption: Synaptic binding partners and signaling pathways of BAI adhesion-GPCRs. (a) Synaptic interactions of BAI1. On the N-terminal segment of BAI1, the TSRs and the RGD motif are predicted to bind integrins. The TSRs also putatively bind complement C1ql factors, although the function of this interaction is unclear. BAI1 activates the RhoA pathway by coupling with Gα 12/13, although this has only been shown in cultured HEK293T cells and requires confirmation in neurons (red outline). The C-terminal region of BAI1 binds to IRSp53 via its proline-rich region (PRR), but the function of this interaction needs to be further explored. BAI1 also interacts with the Rac1 activator modules ELMO1/DOCK180 (via the α-helical RKR motif (HD)) and Tiam1/Par3 (via the PDZ-binding motif (PBM)). However, only the Tiam1/Par3 interaction is required for BAI1's effects on dendritic spine formation and excitatory synaptogenesis. In addition, BAI binds to the ubiquitin E3 ligase MDM2 and suppresses its polyubiquitination activity on PSD95, stabilizing PSD95 expression levels. (b) Synaptic interactions of BAI3. The TSRs and the CUB domain of BAI3 have been shown to bind complement C1ql factors C1ql3 and C1ql1, respectively. In cerebellar development, the C1ql1-BAI3 interaction helps establish proper synaptic connectivity in Purkinje cells and maintain a single-winner climbing fiber. The α-helical RKR motif (HD) of BAI3 also interacts with ELMO1/DOCK180 to regulate dendritogenesis, but the role of this interaction in synaptogenesis remains to be determined.
Paper: Emerging Roles of BAI Adhesion-GPCRs in Synapse Development and Plasticity. Joseph G. Duman, et al. Neural Plast. 2016;2016:8301737. PMC4736325, F2
Pathway figure: Synaptic binding partners and signaling pathways of BAI adhesion-GPCRs
